MNXR155348: CPS 1

Reaction: hydrogencarbonate (MNXM1094693) + ATP (MNXM3) + NH4(+) (MNXM729302) = carbamoyl phosphate (MNXM138) + ADP (MNXM40333) + phosphate (MNXM9)
Not balanced or not checked.

The same reaction in each source database:
- BiGG CPS_1 (CPS 1): ADP C10H12N5O10P2 + Carbamoyl phosphate + Phosphate = ATP C10H12N5O13P3 + H+ + Bicarbonate + Ammonium
